Type: protein
Organism: Homo sapiens

Targets:
[this protein] increases the expression of HBE1 by transcriptional regulation (indirect). PMID 15947087
[this protein] increases the expression of NPNT by transcriptional regulation (indirect). PMID 23612709
[this protein] increases the expression of RELN by transcriptional regulation. PMID 21530336
[this protein] increases the expression of THBD by transcriptional regulation (indirect). PMID 19661484
[this protein] up-regulates the quantity of mir-143 (microRNA) by transcriptional regulation. PMID 25477897
[this protein] down-regulates PPARG by transcriptional regulation (indirect). PMID 12426306
[this protein] represses the expression of PPARG by transcriptional regulation (indirect). PMID 12426306

Regulator: KLF2
Identifier: Q9Y5W3
Protein name: Krueppel-like factor 2